Type: protein
Organism: Homo sapiens

Curated causal relations that act on it:
(R)-noradrenaline (small molecule) up-regulates the activity of [this protein] by chemical activation.
  Evidence (PMID 9605427; Homo sapiens): AR agonists stimulated binding of [35S]GTPgS to HEK 293 cell membranes containing the human a2a, a2b, or a2c ARs (Fig. 6). EPI and NE were full agonists; clonidine and oxymetazoline were partial agonists, while antagonists (e.g. rauwolscine, 5 mM) did not stimulate [35S]GTPgS incorporation (Table 3). Although a few agonists showed a great deal of selectivity for a single receptor subtype, the rank order of agonist potency for selected compounds at the human receptors (Table 3) was: a2a: Dexmedetomidine . guanabenz . UK-14304 .clonidine . ST-91 . NE a2b: Dexmedetomidine . clonidine . guanabenz . NE .ST-91 . UK-14304 a2c: Dexmedetomidine . NE . UK-14304 . ST-91 $ clonidine .. guanabenz
  Evidence (PMID 31160049; Homo sapiens, HEK-293A cell; Ligand-GPCR dataset): Here we systematically quantified ligand-induced interactions between 148 GPCRs and all 11 unique G alpha subunit C-termini. For each receptor, we probed chimeric G alpha subunit activation via a transforming growth factor-alpha (TGF alpha) shedding response in HEK293 cells lacking endogenous Gq/11- and G12/13- signaling.   We defined positive coupling if any member of the subfamily scored LogRAi ≥ -1 and negative coupling if all of the members scored LogRAi < -1 (Figure 3A-B). ROC analysis gives AUC = 0.78 (Figure S4A) when considering high-confidence known coupling data and suggested a threshold of LogRAi ≥ -1.0 for defining true couplings.   The score associated to this interaction has a LogRAi ≥ -1.0.

Guanabenz (chemical) up-regulates the activity of [this protein] by chemical activation.
  Evidence (PMID 9605427; Homo sapiens, HEK-293 cell): AR agonists stimulated binding of [35S]GTPgS to HEK 293 cell membranes containing the human a2a, a2b, or a2c ARs (Fig. 6). EPI and NE were full agonists; clonidine and oxymetazoline were partial agonists, while antagonists (e.g. rauwolscine, 5 mM) did not stimulate [35S]GTPgS incorporation (Table 3). Although a few agonists showed a great deal of selectivity for a single receptor subtype, the rank order of agonist potency for selected compounds at the human receptors (Table 3) was: a2a: Dexmedetomidine . guanabenz . UK-14304 .clonidine . ST-91 . NE a2b: Dexmedetomidine . clonidine . guanabenz . NE .ST-91 . UK-14304 a2c: Dexmedetomidine . NE . UK-14304 . ST-91 $ clonidine .. guanabenz

Guanfacine (chemical) up-regulates the activity of [this protein] by chemical activation.
  Evidence (PMID 9605427; Homo sapiens, HEK-293 cell): AR agonists stimulated binding of [35S]GTPgS to HEK 293 cell membranes containing the human a2a, a2b, or a2c ARs (Fig. 6). EPI and NE were full agonists; clonidine and oxymetazoline were partial agonists, while antagonists (e.g. rauwolscine, 5 mM) did not stimulate [35S]GTPgS incorporation (Table 3). Although a few agonists showed a great deal of selectivity for a single receptor subtype, the rank order of agonist potency for selected compounds at the human receptors (Table 3) was: a2a: Dexmedetomidine . guanabenz . UK-14304 .clonidine . ST-91 . NE a2b: Dexmedetomidine . clonidine . guanabenz . NE .ST-91 . UK-14304 a2c: Dexmedetomidine . NE . UK-14304 . ST-91 $ clonidine .. guanabenz

N-(2,6-dimethylphenyl)-5,6-dihydro-4H-1,3-thiazin-2-amine (chemical) up-regulates the activity of [this protein] by chemical activation.
  Evidence (PMID 9605427; Homo sapiens, HEK-293 cell): AR agonists stimulated binding of [35S]GTPgS to HEK 293 cell membranes containing the human a2a, a2b, or a2c ARs (Fig. 6). EPI and NE were full agonists; clonidine and oxymetazoline were partial agonists, while antagonists (e.g. rauwolscine, 5 mM) did not stimulate [35S]GTPgS incorporation (Table 3). Although a few agonists showed a great deal of selectivity for a single receptor subtype, the rank order of agonist potency for selected compounds at the human receptors (Table 3) was: a2a: Dexmedetomidine . guanabenz . UK-14304 .clonidine . ST-91 . NE a2b: Dexmedetomidine . clonidine . guanabenz . NE .ST-91 . UK-14304 a2c: Dexmedetomidine . NE . UK-14304 . ST-91 $ clonidine .. guanabenz

apraclonidine (chemical) up-regulates the activity of [this protein] by chemical activation.
  Evidence (PMID 8784451; in vitro): we describe full details of our studies with 2-[(5-methylbenz-1-ox-4-azin-6-yl)imino]imidazoline (AGN 193080, 3), a potent, selective α2 adrenoceptor agonist that does not cross the blood−brain barrier.

brimonidine (chemical) up-regulates the activity of [this protein] by chemical activation.
  Evidence (PMID 9605427; Homo sapiens, HEK-293 cell): AR agonists stimulated binding of [35S]GTPgS to HEK 293 cell membranes containing the human a2a, a2b, or a2c ARs (Fig. 6). EPI and NE were full agonists; clonidine and oxymetazoline were partial agonists, while antagonists (e.g. rauwolscine, 5 mM) did not stimulate [35S]GTPgS incorporation (Table 3). Although a few agonists showed a great deal of selectivity for a single receptor subtype, the rank order of agonist potency for selected compounds at the human receptors (Table 3) was: a2a: Dexmedetomidine . guanabenz . UK-14304 .clonidine . ST-91 . NE a2b: Dexmedetomidine . clonidine . guanabenz . NE .ST-91 . UK-14304 a2c: Dexmedetomidine . NE . UK-14304 . ST-91 $ clonidine .. guanabenz

clonidine (chemical) up-regulates the activity of [this protein] by chemical activation.
  Evidence (PMID 9605427; Homo sapiens, HEK-293 cell): AR agonists stimulated binding of [35S]GTPgS to HEK 293 cell membranes containing the human a2a, a2b, or a2c ARs (Fig. 6). EPI and NE were full agonists; clonidine and oxymetazoline were partial agonists, while antagonists (e.g. rauwolscine, 5 mM) did not stimulate [35S]GTPgS incorporation (Table 3). Although a few agonists showed a great deal of selectivity for a single receptor subtype, the rank order of agonist potency for selected compounds at the human receptors (Table 3) was: a2a: Dexmedetomidine . guanabenz . UK-14304 .clonidine . ST-91 . NE a2b: Dexmedetomidine . clonidine . guanabenz . NE .ST-91 . UK-14304 a2c: Dexmedetomidine . NE . UK-14304 . ST-91 $ clonidine .. guanabenz

dexmedetomidine (chemical) up-regulates the activity of [this protein] by chemical activation.
  Evidence (PMID 9605427; Homo sapiens, HEK-293 cell): AR agonists stimulated binding of [35S]GTPgS to HEK 293 cell membranes containing the human a2a, a2b, or a2c ARs (Fig. 6). EPI and NE were full agonists; clonidine and oxymetazoline were partial agonists, while antagonists (e.g. rauwolscine, 5 mM) did not stimulate [35S]GTPgS incorporation (Table 3). Although a few agonists showed a great deal of selectivity for a single receptor subtype, the rank order of agonist potency for selected compounds at the human receptors (Table 3) was: a2a: Dexmedetomidine . guanabenz . UK-14304 .clonidine . ST-91 . NE a2b: Dexmedetomidine . clonidine . guanabenz . NE .ST-91 . UK-14304 a2c: Dexmedetomidine . NE . UK-14304 . ST-91 $ clonidine .. guanabenz

lofexidine (chemical) up-regulates the activity of [this protein] by chemical activation.
  Evidence (PMID 22341244; Cricetulus longicaudatus, CHO cell): Lofexidine was selected because its scaffold is similar to that of the imidazolines of the present study and, as emerged from our functional study (Table 2), it displayed significant α2A- and α2C-AR agonism.

oxymetazoline (chemical) up-regulates the activity of [this protein] by chemical activation.
  Evidence (PMID 9605427; Homo sapiens, HEK-293 cell): AR agonists stimulated binding of [35S]GTPgS to HEK 293 cell membranes containing the human a2a, a2b, or a2c ARs (Fig. 6). EPI and NE were full agonists; clonidine and oxymetazoline were partial agonists, while antagonists (e.g. rauwolscine, 5 mM) did not stimulate [35S]GTPgS incorporation (Table 3). Although a few agonists showed a great deal of selectivity for a single receptor subtype, the rank order of agonist potency for selected compounds at the human receptors (Table 3) was: a2a: Dexmedetomidine . guanabenz . UK-14304 .clonidine . ST-91 . NE a2b: Dexmedetomidine . clonidine . guanabenz . NE .ST-91 . UK-14304 a2c: Dexmedetomidine . NE . UK-14304 . ST-91 $ clonidine .. guanabenz

PRKCD (Protein kinase C delta type) up-regulates the activity of [this protein] by phosphorylation at Ser247 (RRTRVPPsRRGPDAV).
  Evidence (PMID 11732925; Cricetulus griseus, CHO cell): Taken together, these results indicate that S232 acts as a selective, PKC-sensitive, modulator of effector coupling of the alpha(2A)AR to inositol phosphate stimulation. This represents one mechanism by which cells route stimuli directed to multifunctional receptors to selected effectors so as to attain finely targeted signaling.

lurasidone (chemical) down-regulates the activity of [this protein] by chemical inhibition.
  Evidence (PMID 20404009; Cricetulus longicaudatus, CHO cell): Lurasidone was found to have potent binding affinity for dopamine D2, 5-hydroxytryptamine 2A (5-HT2A), 5-HT7, 5-HT1A, and noradrenaline 2C receptors.

tolazoline (chemical) down-regulates the activity of [this protein] by chemical inhibition.
  Evidence (PMID 9605427; Homo sapiens): AR agonists stimulated binding of [35S]GTPgS to HEK 293 cell membranes containing the human a2a, a2b, or a2c ARs (Fig. 6). EPI and NE were full agonists; clonidine and oxymetazoline were partial agonists, while antagonists (e.g. rauwolscine, 5 mM) did not stimulate [35S]GTPgS incorporation (Table 3). Although a few agonists showed a great deal of selectivity for a single receptor subtype, the rank order of agonist potency for selected compounds at the human receptors (Table 3) was: a2a: Dexmedetomidine . guanabenz . UK-14304 .clonidine . ST-91 . NE a2b: Dexmedetomidine . clonidine . guanabenz . NE .ST-91 . UK-14304 a2c: Dexmedetomidine . NE . UK-14304 . ST-91 $ clonidine .. guanabenz

GRK2 (G protein-coupled receptor kinase 2) down-regulates the activity of [this protein] by phosphorylation at Ser312 (ALDLEESsSSDHAER), Ser314 (DLEESSSsDHAERPP), Ser311 (DALDLEEsSSSDHAE), Ser313 (LDLEESSsSDHAERP).
  Evidence (PMID 7876239; Cricetulus griseus, CHO cell): The alpha 2A-adrenergic receptor (alpha 2AAR) undergoes rapid functional desensitization caused by phosphorylation of the receptor by the beta-adrenergic receptor kinase (beta ARK). beta ARK-mediated phosphorylation of alpha 2C10 occurs at Ser-296-299 in the third intracellular loop, and this represents the critical step in rapid agonist-promoted desensitization.

Regulated entity: ADRA2A
Identifier: P08913
Protein name: Alpha-2A adrenergic receptor